MNXR193492: reaction in the MetaNetX namespace

Reaction: UDP-2-acetamido-2,6-dideoxy-beta-L-glucose + N-acetyl-alpha-D-glucosaminyl-di-trans,octa-cis-undecaprenyl diphosphate = UDP + alpha-L- QuiNAc-(1->3)-alpha-D-GlcNAc-PP-undecaprenol + 3 H(+)
Mass and charge balanced.
Compounds:
- UDP-2-acetamido-2,6-dideoxy-beta-L-glucose (MNXM1100534; keggC:C22260), C17H27N3O16P2, charge 0, SMILES CC(=O)N[C@@H]1[C@@H](OP(=O)(O)OP(=O)(O)OC[C@H]2O[C@@H](N3C=CC(=O)NC3=O)[C@H](O)[C@@H]2O)O[C@@H](C)[C@H](O)[C@H]1O
- N-acetyl-alpha-D-glucosaminyl-di-trans,octa-cis-undecaprenyl diphosphate (MNXM1363754; chebi:62959), C63H103NO12P2, charge -2, SMILES CC(=O)N[C@H]1[C@@H](OP(=O)([O-])OP(=O)([O-])OC/C=C(/C)CC/C=C(/C)CC/C=C(/C)CC/C=C(/C)CC/C=C(/C)CC/C=C(/C)CC/C=C(/C)CC/C=C(/C)CC/C=C(\C)CC/C=C(\C)CCC=C(C)C)O[C@H](CO)[C@@H](O)[C@@H]1O
- UDP (MNXM1102128; chebi:58223), C9H11N2O12P2, charge -3, SMILES O=C1C=CN([C@@H]2O[C@H](COP(=O)([O-])OP(=O)([O-])[O-])[C@@H](O)[C@H]2O)C(=O)N1
- alpha-L- QuiNAc-(1->3)-alpha-D-GlcNAc-PP-undecaprenol (MNXM1132524; metacycM:CPD-23784), C71H116N2O16P2, charge -2, SMILES CC(=O)N[C@@H]1[C@@H](O[C@H]2[C@H](O)[C@@H](CO)O[C@H](OP(=O)([O-])OP(=O)([O-])OC/C=C(/C)CC/C=C(/C)CC/C=C(/C)CC/C=C(/C)CC/C=C(/C)CC/C=C(/C)CC/C=C(/C)CC/C=C(/C)CC/C=C(\C)CC/C=C(\C)CCC=C(C)C)[C@@H]2NC(C)=O)O[C@@H](C)[C@H](O)[C@H]1O
- H(+) (MNXM1; mnx:PROTON), H, charge 1, SMILES [H+]
EC numbers: 2.4.1

The same reaction in each source database:
- MetaCyc RXN-21882: UDP-N-acetyl-beta-L-quinovosamine + alpha-D-GlcNAc-PP-Und => alpha-L- QuiNAc-(1->3)-alpha-D-GlcNAc-PP-undecaprenol + UDP + H+
